Ligand: Prok1
Organism: Rattus norvegicus
Protein name: Prokineticin-1

Receptors in cell-cell communication lists:
Prokr1 (Prokineticin receptor 1): listed by ConnectomeDB2025; PMID 11886876, 12054613, 15772293
Prokr2 (Prokineticin receptor 2): listed by ConnectomeDB2025; PMID 12054613, 15772293